Organism: Homo sapiens
General function: Involved in folic acid binding
Domains: Folate_carrier (PF01770)

Associated metabolites:
Folic acid

Gene Ontology:
Cellular component: membrane
Component: cell part; membrane
Function: secondary active transmembrane transporter activity; reduced folate carrier activity; active transmembrane transporter activity; folic acid binding; transmembrane transporter activity; binding; carboxylic acid binding; amino acid binding; transporter activity
Molecular function: reduced folate carrier activity; folic acid binding
Process: establishment of localization; transport

References:
PMID 15815621, PMID 15489334, PMID 17974005

Protein: Folate transporter-like protein C2orf83 (gene C2orf83, UniProt Q53S99, HMDBP10854, locus 2q36.3)